Pathway figure: Model for the interplay between c-di-GMP, HapR, and RpoS in the regulation of HA/protease expression
Paper: Interplay among Cyclic Diguanylate, HapR, and the General Stress Response Regulator (RpoS) in the Regulation of Vibrio cholerae Hemagglutinin/Protease. Hongxia Wang, et al. J Bacteriol. 2011 Dec;193(23):6529-6538. PMC3232884, F7

Caption: Model for the interplay between c-di-GMP, HapR, and RpoS in the regulation of HA/protease expression. The second messenger c-di-GMP negatively affects the expression of HapR. This regulation is independent of LuxO but requires the c-di-GMP binding protein VpsT and VqmA. At a high cell density, HapR enhances RpoS (pathway A) and both regulators diminish the c-di-GMP pool, generating a double-negative regulatory loop that further enhances the expression of HapR, HA/protease production, and motility (see the text for details). We propose that in the absence of quorum sensing, c-di-GMP also inhibits the expression of RpoS (pathway B).
